MNXR173367: Protein-N(pai)-phosphohistidine:sugar N(pai)-phosphotransferase

Reaction: alpha-maltose 6'-phosphate (MNXM1104316) + 2 H(+) (MNXM1) + Protein histidine (MNXM3704) = alpha-maltose (MNXM1106002) + Protein N(pi)-phospho-L-histidine (MNXM90093)
Mass and charge balanced.
Compounds:
- alpha-maltose 6'-phosphate (MNXM1104316; chebi:57478), C12H21O14P, charge -2, SMILES O=P([O-])([O-])OC[C@H]1O[C@H](O[C@H]2[C@H](O)[C@@H](O)[C@@H](O)O[C@@H]2CO)[C@H](O)[C@@H](O)[C@@H]1O
- H(+) (MNXM1; mnx:PROTON), H, charge 1, SMILES [H+]
- Protein histidine (MNXM3704; keggC:C00615), C7H8N4O2*2, charge 0, SMILES [*]NC(=O)[C@H](CC1=CNC=N1)NC([*])=O
- alpha-maltose (MNXM1106002; chebi:18167), C12H22O11, charge 0, SMILES OC[C@H]1O[C@H](O[C@H]2[C@H](O)[C@@H](O)[C@@H](O)O[C@@H]2CO)[C@H](O)[C@@H](O)[C@@H]1O
- Protein N(pi)-phospho-L-histidine (MNXM90093; keggC:C04261), C7H9N4O5P*2, charge 0, SMILES [*]NC(=O)[C@H](CC1=CN=CN1P(=O)(O)O)NC([*])=O
EC numbers: 2.7.1.69 (Transferred entry: 2.7.1.191, 2.7.1.192, 2.7.1.193, 2.7.1.194, 2.7.1.195, 2.7.1.196, 2.7.1.197, 2.7.1.198, 2.7.1.199, 2.7.1.200, 2.7.1.201, 2.7.1.202, 2.7.1.203, 2.7.1.204, 2.7.1.205, 2.7.1.206, 2.7.1.207 and 2.7.1.208)

The same reaction in each source database:
- ModelSEED rxn15448 (Protein-N(pai)-phosphohistidine:sugar N(pai)-phosphotransferase; R04111): alpha-Maltose + Protein N-pros-phosphohistidine = maltose-6-phosphate + Protein histidine
